# L21_leader regulon

Organism: Streptococcus mutans UA159
Source: RegPrecise 3
Regulator type: RNA regulatory element
Size: 2 genes in 1 operons
Method: comparative genomics reconstruction; positions are relative to the first gene's start codon

Regulated operons:
- rplU-ysxB. Element: ATCCTGTGCAACCGC... at -109 (score 52.6). Genes: rplU (SMU.846): LSU ribosomal protein L21p; ysxB (SMU.848): FIG139598: Potential ribosomal protein.

Biological process: Ribosome biogenesis
Regulator family: RF00559
Regulog: L21_leader - Streptococcaceae
